Pathway figure: Differentially expressed genes in appetite control pathway between grass carp before and after food habit transition from transcriptome analysis
Paper: Transcriptome analysis of food habit transition from carnivory to herbivory in a typical vertebrate herbivore, grass carp Ctenopharyngodon idella. Shan He, et al. BMC Genomics. 2015;16(1):15. PMC4307112, Figure 4
Automatic matches of the figure's words to Homo sapiens gene names (unchecked): NPY, AGRP, TRH, DRD1, STAM, LEPR, LEP, PLTP, GAL, GLS

Caption: Differentially expressed genes in appetite control pathway between grass carp before and after food habit transition from transcriptome analysis. The most important pathways are appetite control (A), adipocytokine signaling (B), glutamatergic synapase, calcium signaling and GABAergic synapase (C). The colors of ellipses or rectangles were shaded according to the different expression (red: the mRNA expression levels of fish in Group C were significantly higher than those in Group A (FDR ≤ 0.001, the absolute value of log2[Ratio] ≥ 1); green: the mRNA expression levels of fish in Group C were significantly lower than those in Group A (FDR ≤ 0.001, the absolute value of log2[Ratio] ≥ 1)). All of these genes were not differentially expressed between Groups A and B.
